Organism: Homo sapiens
Category: Metabolite Pathway / Disease

Description:
Hereditary fructose intolerance, also called hereditary fructose-1-phosphate aldolase deficiency or hereditary fructosemia, is rare inborn error of metabolism (IEM) and autosomal recessive disorder of the fructose and mannose degradation pathway. It is caused by a mutation in the ALDOB gene, which encodes fructose-bisphosphatse aldolase B, also known as aldolase B or liver-type aldolase. This enzyme normally cleaves fructose 1,6-bisphosphate into dihydroxyacetone phosphate and D-glyceraldehyde 3-phosphate, isomers of one another that are later used in glycolysis. Hereditary fructose intolerance is characterized by an accumulation of fructose-1-phosphate in the liver, as well as a depletion of ATP due to glycolysis having less input than necessary. Symptoms of this disorder include hypoglycemia, abdominal pain and vomiting as well as other symptoms after ingesting fructose. After repeated ingestion of fructose, liver and kidney damage can occur, as well as growth retardation, seizures, and even death. Hereditary fructose intolerance can be treated by eliminating fructose from the diet, and multivitamins can be prescribed to make up for the lack of fruits, a major source of fructose, in the diet. It is estimated that hereditary fructose intolerance affects 1 in between 20,000 and 30,000 individuals.

Reactions:
1. D-Mannose 1-phosphate + Guanosine triphosphate => Guanosine diphosphate mannose + Pyrophosphate; enzyme: Mannose-1-phosphate guanyltransferase beta (GMPPB); EC 2.7.7.13; in Cytoplasm
2. Guanosine diphosphate mannose => GDP-4-Dehydro-6-deoxy-D-mannose + Water; enzyme: GDP-mannose 4,6 dehydratase (GMDS); EC 4.2.1.47; in Cytoplasm
3. D-Mannose 1-phosphate <=> Mannose 6-phosphate; enzyme: Phosphomannomutase 1 (PMM1); EC 5.4.2.8; in Cytoplasm
4. Mannose 6-phosphate <=> Fructose 6-phosphate; enzyme: Mannose-6-phosphate isomerase (MPI); EC 5.3.1.8; in Cytoplasm
5. Adenosine triphosphate + Fructose 6-phosphate => Fructose 1,6-bisphosphate + Adenosine diphosphate; enzyme: 6-phosphofructokinase, liver type (PFKL); EC 2.7.1.11; in Cytoplasm
6. Fructose 1,6-bisphosphate + Water => Phosphate + Fructose 6-phosphate; enzyme: Fructose-1,6-bisphosphatase 1 (FBP1); EC 3.1.3.11; in Cytoplasm
7. Fructose 1,6-bisphosphate <=> D-Glyceraldehyde 3-phosphate + Dihydroxyacetone phosphate; enzyme: Fructose-bisphosphate aldolase B (ALDOB); EC 4.1.2.13; in Cytoplasm
8. Dihydroxyacetone phosphate <=> D-Glyceraldehyde 3-phosphate; enzyme: Triosephosphate isomerase (TPI1); EC 5.3.1.1; in Cytoplasm
9. Adenosine triphosphate + D-Mannose => Mannose 6-phosphate + Adenosine diphosphate; enzyme: Hexokinase-1 (HK1); EC 2.7.1.1; in Mitochondrion
10. L-Fucose + Adenosine triphosphate => Fucose 1-phosphate + Adenosine diphosphate; enzyme: L-fucose kinase (FCSK); EC 2.7.1.52; in Cytoplasm
11. Fucose 1-phosphate + Guanosine triphosphate <=> GDP-L-fucose + Pyrophosphate; enzyme: Fucose-1-phosphate guanylyltransferase (FPGT); EC 2.7.7.30; in Cytoplasm
12. GDP-L-fucose + NADP <=> GDP-4-Dehydro-6-deoxy-D-mannose + NADPH; enzyme: GDP-L-fucose synthase (GFUS); EC 1.1.1.271; in Cytoplasm
13. Water + D-Fructose 2,6-bisphosphate => Phosphate + Fructose 6-phosphate; enzyme: 6-phosphofructo-2-kinase/fructose-2,6-bisphosphatase 1 (PFKFB1); in Cytoplasm
14. Sorbitol + NAD <=> NADH + D-Fructose; enzyme: Sorbitol dehydrogenase (SORD); EC 1.1.1.14; in Cytoplasm
15. Adenosine triphosphate + D-Fructose => Adenosine diphosphate + Fructose 6-phosphate; enzyme: Hexokinase-1 (HK1); EC 2.7.1.1; in Mitochondrion
16. Adenosine triphosphate + D-Fructose => Fructose 1-phosphate + Adenosine diphosphate; enzyme: Ketohexokinase (KHK); EC 2.7.1.3; in Cytoplasm
17. Fructose 1-phosphate <=> Glyceraldehyde + Dihydroxyacetone phosphate; enzyme: Fructose-bisphosphate aldolase A (ALDOA); EC 4.1.2.13; in Cytoplasm
18. Water + β-D-Fructose 2-phosphate => D-Fructose + Phosphoric acid; enzyme: 14 kDa phosphohistidine phosphatase (PHPT1); EC 3.1.3.-; in Cytoplasm
19. Sorbitol + NADP <=> α-D-Glucose + NADPH; enzyme: Aldose reductase (AKR1B1); EC 1.1.1.21; in Cytoplasm

Linked pathways:
Amino Sugar Metabolism (SMP0000045) via Fructose 6-phosphate; Galactose Metabolism (SMP0000043) via α-D-Glucose; Glycolysis (SMP0000040) via Dihydroxyacetone phosphate, Fructose 6-phosphate

Proteins:
Fucose-1-phosphate guanylyltransferase (FPGT, O14772); L-fucose kinase (FCSK, Q8N0W3); Sorbitol dehydrogenase (SORD, Q00796); GDP-mannose 4,6 dehydratase (GMDS, O60547); Hexokinase-1 (HK1, P19367); GDP-L-fucose synthase (GFUS, Q13630); Fructose-1,6-bisphosphatase 1 (FBP1, P09467); Mannose-6-phosphate isomerase (MPI, P34949); 6-phosphofructo-2-kinase/fructose-2,6-bisphosphatase 1 (PFKFB1, P16118); 6-phosphofructokinase, liver type (PFKL, P17858); Triosephosphate isomerase (TPI1, P60174); Fructose-bisphosphate aldolase A (ALDOA, P04075); Fructose-bisphosphate aldolase B (ALDOB, P05062); Ketohexokinase (KHK, P50053); Phosphomannomutase 1 (PMM1, Q92871); Mannose-1-phosphate guanyltransferase beta (GMPPB, Q9Y5P6); Aldose reductase (AKR1B1, P15121); 14 kDa phosphohistidine phosphatase (PHPT1, Q9NRX4)

Metabolites:
Adenosine diphosphate; Adenosine triphosphate; D-Fructose; D-Fructose 2,6-bisphosphate; D-Glyceraldehyde 3-phosphate; D-Mannose; D-Mannose 1-phosphate; Dihydroxyacetone phosphate; Fructose 1,6-bisphosphate; Fructose 1-phosphate; Fructose 6-phosphate; Fucose 1-phosphate; GDP-4-Dehydro-6-deoxy-D-mannose; GDP-L-fucose; Glyceraldehyde; Guanosine diphosphate mannose; Guanosine triphosphate; L-Fucose; Mannose 6-phosphate; NAD; NADH; NADP; NADPH; Phosphate; Phosphoric acid; Pyrophosphate; Sorbitol; Water; α-D-Glucose; β-D-Fructose 2-phosphate

References:
PMID 4579755, PMID 25637246, PMID 24931670, PMID 23031075, PMID 8435445, PMID 2492527, PMID 2498333, PMID 7782086, PMID 8088829, PMID 9183016, PMID 25574816, PMID 12383260, PMID 10931946, PMID 3207429, PMID 9531504, PMID 15164054

Pathway: Fructose Intolerance, Hereditary (SMP0000725, PW000702)